González-Domenech2012_MetabolicNetwork_iCG230 (BioModels MODEL1110130001): genome-scale metabolic model of Blattabacterium cuenoti
This model is from the article:
Metabolic stasis in an ancient symbiosis: genome-scale metabolic networks from two Blattabacterium cuenoti strains, primary endosymbionts of cockroaches
Carmen M González-Domenech, Eugeni Belda, Rafael Patiño-Navarrete, Andrés Moya, Juli Peretó and Amparo Latorre BMC Microbiology 2012, 12(Suppl 1):S5; DOI:
Cockroaches are terrestrial insects that strikingly eliminate waste nitrogen as ammonia instead of uric acid. Blattabacterium cuenoti (Mercier 1906) strains Bge and Pam are the obligate primary endosymbionts of the cockroaches Blattella germanica and Periplaneta americana, respectively. The genomes of both bacterial endosymbionts have recently been sequenced, making possible a genome-scale constraint-based reconstruction of their metabolic networks. The mathematical expression of a metabolic network and the subsequent quantitative studies of phenotypic features by Flux Balance Analysis (FBA) represent an efficient functional approach to these uncultivable bacteria. Results
We report the metabolic models of Blattabacterium strains Bge (iCG238) and Pam (iCG230), comprising 296 and 289 biochemical reactions, associated with 238 and 230 genes, and 364 and 358 metabolites, respectively. Both models reflect both the striking similarities and the singularities of these microorganisms. FBA was used to analyze the properties, potential and limits of the models, assuming some environmental constraints such as aerobic conditions and the net production of ammonia from these bacterial systems, as has been experimentally observed. In addition, in silico simulations with the iCG238 model have enabled a set of carbon and nitrogen sources to be defined, which would also support a viable phenotype in terms of biomass production in the strain Pam, which lacks the first three steps of the tricarboxylic acid cycle. FBA reveals a metabolic condition that renders these enzymatic steps dispensable, thus offering a possible evolutionary explanation for their elimination. We also confirm, by computational simulations, the fragility of the metabolic networks and their host dependence. Conclusions
The minimized Blattabacterium metabolic networks are surprisingly similar in strains Bge and Pam, after 140 million years of evolution of these endosymbionts in separate cockroach lineages. FBA performed on the reconstructed networks from the two bacteria helps to refine the functional analysis of the genomes enabling us to postulate how slightly different host metabolic contexts drove their parallel evolution.

The model has 412 reactions, 405 metabolites and 230 genes. Metabolites by compartment: cytosol 311, extraorganism 94.

Subsystems (reactions, genes):
- Nucleotide Salvage Pathway: 69, 17
- Cofactor and Prosthetic Group Biosynthesis: 60, 43
- Exchange and demand reactions: 47, 0
- Transport, Extracellular: 43, 7
- Cell Envelope Biosynthesis: 21, 18
- Purine and Pyrimidine Biosynthesis: 19, 15
- Tyrosine, Tryptophan, and Phenylalanine Metabolism: 19, 19
- Membrane Lipid Metabolism: 16, 15
- Valine, Leucine, and Isoleucine Metabolism: 15, 11
- Arginine and Proline Metabolism: 13, 12
- Threonine and Lysine Metabolism: 12, 11
- Histidine Metabolism: 10, 9
- Oxidative Phosphorylation: 9, 16
- Glycolysis/Gluconeogenesis: 9, 11
- Methionine Metabolism: 6, 3
- Citric Acid Cycle: 5, 12
- Folate Metabolism: 5, 6
- Pentose Phosphate Pathway: 5, 5
- Reactions with no subsystem: 3, 2
- Cysteine Metabolism: 3, 2
- Unassigned: 3, 2
- Anaplerotic reactions: 3, 3
- Glycine and Serine Metabolism: 3, 3
- Alanine and Aspartate Metabolism: 2, 1
- Glutamate metabolism: 2, 2
- Cofactor Metabolism: 2, 2
- Fructose and Mannose Metabolism: 2, 2
- Putative Transporters: 1, 0
- Urea cycle/amino group metabolism: 1, 1
- Alternate Carbon Metabolism: 1, 1
- Transport: 1, 0
- Nucleotide Sugar Metabolism: 1, 0
- Thiamine Metabolism: 1, 1

Biomass reaction BiomassPam: 0.488 L-Alanine_C3H7NO2 + 0.001 AMP_C10H12N5O7P + 0.281 L-Arginine_C6H15N4O2 + 0.229 L-Asparagine_C4H8N2O3 + 0.229 L-Aspartate_C4H6NO4 + 45.7318 ATP_C10H12N5O13P3 + 6e-06 Coenzyme A_C21H32N7O16P3S + 0.126 CTP_C9H12N3O14P3 + 0.087 L-Cysteine_C3H7NO2S + 0.036 dATP_C10H12N5O12P3 + 0.014 dCTP_C9H12N3O13P3 + 0.014 dGTP_C10H12N5O13P3 + 0.036 dTTP_C10H13N2O14P3 + 1e-05 Flavin adenine dinucleotide oxidized_C27H31N9O15P2 + 0.25 L-Glutamine_C5H10N2O3 + 0.25 L-Glutamate_C5H8NO4 + 0.582 Glycine_C2H5NO2 + 0.203 GTP_C10H12N5O14P3 + 45.5608 H2O_H2O + 0.09 L-Histidine_C6H9N3O2 + 0.276 L-Isoleucine_C6H13NO2 + 0.428 L-Leucine_C6H13NO2 + 0.326 L-Lysine_C6H15N2O2 + 0.146 L-Methionine_C5H11NO2S + 0.00215 Nicotinamide adenine dinucleotide_C21H26N7O14P2 + 5e-05 Nicotinamide adenine dinucleotide - reduced_C21H27N7O14P2 + 0.00013 Nicotinamide adenine dinucleotide phosphate_C21H25N7O17P3 + 0.0004 Nicotinamide adenine dinucleotide phosphate - reduced_C21H26N7O17P3 + 0.001935 Phosphatidylethanolamine (Blattabacterium Periplaneta americana)_C1936H3748N50O400P50 + 0.0276 Peptidoglycan subunit of Blattabacterium Periplaneta americana_C40H62N8O21 + 0.176 L-Phenylalanine_C9H11NO2 + 0.21 L-Proline_C5H9NO2 + 5.2e-05 phosphatidylserine (Blattabacterium Periplaneta americana)_C1986H3698N50O500P50 + 0.035 Putrescine_C4H14N2 + 0.205 L-Serine_C3H7NO3 + 5e-05 5,6,7,8-Tetrahydrofolate + 0.000223 Thiamine diphosphate_C12H16N4O7P2S + 0.241 L-Threonine_C4H9NO3 + 0.054 L-Tryptophan_C11H12N2O2 + 0.131 L-Tyrosine_C9H11NO3 + 0.136 UTP_C9H11N2O15P3 + 0.402 L-Valine_C5H11NO2 => 45.5608 ADP_C10H12N5O10P2 + 45.5603 H+_H + 45.5628 Phosphate_HO4P + 0.7302 Diphosphate_HO7P2